Tuba1a (MGI:MGI:98869)
GO-CAM causal activity model. Organism: Mus musculus.

Other statements:
- Tuba1a (located in cytoplasmic microtubule) [direct assay: PMID 19103752]